HLA-DPB1 (major histocompatibility complex, class II, DP beta 1)
Signalling relations curated in SPIKE. Organism: Homo sapiens.

Interacts with: HLA-DPA1 (IP) [PMID 16189514]